Reaction: D-Lactate <-> D-Lactate (SABIO-RK)

Mus musculus: enzyme, Slc16a1 (P53986). Source: The kinetics, substrate and inhibitor specificity of the lactate transporter of Ehrlich-Lettre tumour cells studied with the intracellular pH indicator BCECF (PMID 7818477).
  D-Lactate => D-Lactate; tissue Ehrlich ascites tumor cell; pH 7.4, 25 °C; rate const. 0.0003 ± 1.667e-05 s^-1, Km(D-Lactate) 0.0275 ± 0.00215 M, Vmax 0.0003883 ± 0.0001115 M s^-1
Rattus norvegicus: enzyme, Slc16a1 (P53987). Source: The kinetics, substrate, and inhibitor specificity of the monocarboxylate (lactate) transporter of rat liver cells determined using the fluorescent intracellular pH indicator, 2',7'-bis(carboxyethyl)-5(6)-carboxyfluorescein (PMID 8557697).
  D-Lactate => D-Lactate; tissue hepatocyte; rate law Michaelis-Menten; pH 7.4, 25 °C; Km(D-Lactate) 0.027 ± 0.00308 M, Vmax 0.0004167 ± 1.5e-05 M s^-1